Mechanism of retention of BRCA1/BARD1 complexes at DNA double-strand break sites
The BARD1/HP1 interaction: Another clue to heterochromatin involvement in homologous recombination. Takayo Fukuda, et al. Mol Cell Oncol. 2016 Mar;3(2):e1030535. PMC4905335, F1

Mechanism of retention of BRCA1/BARD1 complexes at DNA double-strand break sites. In response to DNA double-strand breaks (DSBs), ATM mediates chromatin decondensation in part through KAP1 phosphorylation and activates RNF8/RNF168 pathway that recruit BRCA1/ABRAXAS complex as well as 53BP1/RIF1, the effectors of non-homologous end-joining (NHEJ). BARD1/HP1/H3K9me2 interaction is also mediated by ATM, but not by RNF168, and is required for homologous recombination repair (HRR) and inhibition of RIF1. KAP1, CAF1, macroH2A1, and RPDM2 may be involved in the process of chromatin recondensation in HRR together with the BARD1/HP1 interaction. HKMT, histone lysine methyltransferase; me, methylation, P, phosphorylation; Ub, ubiquitin, blue boxes, BRCT domain.

Possible Homo sapiens genes, matched automatically to the figure's text: ATM, H2AX, MDC1, RNF8, MACROH2A1, PRDM2, OTUB1, RNF168, BRCA1, BARD1, RIF1
